Pathway figure: Canonical and non-canonical nuclear factor K (kappa)-light-chain-enhancer of activated B cells (NFKB) signalling pathways
Paper: Understanding the Complexity of Sjögren’s Syndrome: Remarkable Progress in Elucidating NF-κB Mechanisms. Margherita Sisto, et al. J Clin Med. 2020 Sep;9(9):2821. PMC7563658, F1
Automatic matches of the figure's words to Homo sapiens gene names (unchecked): CD40, RELB, RELA
Automatic matches of the figure's words to Mus musculus gene names (unchecked): Cd40, Relb, Rela

Caption: Canonical and non-canonical nuclear factor κ (kappa)-light-chain-enhancer of activated B cells (NF-κB) signalling pathways. The canonical NF-κB pathway starts with the activation of innate and adaptive immune receptors in response to various ligand molecules, which transfers the signal across the cell membrane causing the activation of the trimeric IκB kinase (IKK) complex, composed of catalytic (IKKα and IKKβ) and regulatory (IKKγ) subunits. The IKK complex phosphorylates IκBα and phosphorylated IκB undergo ubiquitylation and proteasomal degradation, allowing nuclear translocation of the RelA/p50 dimer of the NF-κB heterodimer. The non-canonical NF-κB pathway selectively responds to a subset of TNFR members that induce the activation of the NF-κB-inducing kinase (NIK). NIK phosphorylates and activates IKKα, which in turn phosphorylates carboxy-terminal serine residues of p100, triggering selective degradation of the C-terminal IκB-like structure of p100, and mediates the persistent activation of the RelB/p52 complex.
